Pathway: pentose phosphate pathway
Organism: Francisella philomiragia subsp. philomiragia (strain ATCC 25017 / CCUG 19701 / FSC 153 / O#319-036)

Class: Carbohydrate degradation

Sub-pathway: D-ribose 5-phosphate from D-ribulose 5-phosphate (non-oxidative stage)
Step 1 of 1: Ribose-5-phosphate isomerase A, gene rpiA (Fphi_0102), UniProt B0TY81, EC 5.3.1.6
  aldehydo-D-ribose 5-phosphate = D-ribulose 5-phosphate [RHEA:14657]
  Evidence for the pathway: by sequence model
